# Glucosulfone (INN)
KEGG drug D02520
Also called: Glucosulfone sodium; Protomin (TN)

## Properties
  Formula: C24H34N2O18S3. 2Na
  Exact mass: 780.0764
  Mol weight: 780.71

## Efficacy
  Antibacterial (leprostatic)

## Targets
  dihydropteroate synthase

## Pathways of the targets
  Folate biosynthesis (ko00790)

## Classification
  Antimicrobials > Antibacterials > Folic acid biosynthesis inhibitor > Diaminodiphenyl sulfone

## Cross-references
  CAS: 554-18-7
  PubChem: 17396694
  LigandBox: D02520
  NIKKAJI: J8.639H
